FOXG1: pathway-derived functional interactions
Reactome functional interaction network. Organism: Homo sapiens.

FOXG1 inhibits (-) and is acted on by [activation, inhibition, same complex, shared input] FOXO3, SMAD2, SMAD3, SMAD4.
FOXG1 is acted on by [activation, same complex, shared input] FOXO1, FOXO4.
FOXG1 is acted on by [expression control] SUZ12, TCF12.
FOXG1 is functionally linked, without direction, to [same complex, shared input] MECP2.